Module M16: carbohydrate transport
Bacillus subtilis subsp. subtilis str. 168, Abasy Atlas

Enriched processes: carbohydrate transport (GO:0008643, q = 1.5e-05); L-arabinose catabolic process to xylulose 5-phosphate (GO:0019569, q = 6.7e-06); arabinan catabolic process (GO:0031222, q = 2.1e-05); L-arabinose metabolic process (GO:0046373, q = 4.9e-04)
Method: natural decomposition of the regulatory network into locally independent modules

Genes:
- abf2
- abfA: alpha-L-arabinofuranosidase
- abnA: arabinan-endo 1,5-alpha-L-arabinase
- araA: L-arabinose isomerase
- araB: ribulokinase
- araD: L-ribulose-5-phosphate 4-epimerase
- araE: arabinose-proton symporter
- araL: arabinose operon protein AraL
- araN: arabinose-binding protein
- araP: L-arabinose transport system permease protein AraP
- araQ: L-arabinose transport system permease protein AraQ
- araR: transcriptional repressor
- egsA
